Caption: An overview of biosynthetic pathways for monoterpenoids. Each monoterpenoid is derived from isopentenyl diphosphate (IPP) and dimethylallyl diphosphate (DMAPP). There are three pathways to synthesize IPP and DMAPP: the mevalonate (MVA) pathway, the methylerythritol phosphate (MEP) pathway, and the isopentenol pathway. DHAP, dihydroxyacetone phosphate; AcCoA, acetyl CoA; AcAcCoA, acetoacetyl CoA; HMG-CoA, β-hydroxy-β-methylglutaryl-CoA; MVAPP, mevalonate 5-diphosphate; GAP, glyceraldehyde 3-phosphate; Pyr, pyruvate; DXP, 1-deoxy-D-xylulose 5-phosphate; HMBPP, 4-hydroxy-3-methyl-but-2-enyl diphosphate; GPP, geranyl diphosphate.
Paper: Monoterpenoid biosynthesis by engineered microbes. Yurou Liu, et al. J Ind Microbiol Biotechnol. 2021 Dec;48(9-10):kuab065. PMC8788732, F1
Pathway figure: Monoterpenoid biosynthesis by engineered microbes
